4 reactions in ModelSEED biochemistry, ordered through shared intermediates.

1. rxn23424 | 2-propylphenol-3-monooxygenase | NADH + O2 + H+ + 1-(2-hydroxyphenyl)propane => H2O + NAD + 1,2-benzenediol, 3-propyl- | EC 1.14.13.-
2. rxn23426 | 3-propylcatechol-1,2-dioxygenase | O2 + 1,2-benzenediol, 3-propyl- => H+ + (2Z,4Z)-2-hydroxy-6-oxonona-2,4-dienoic acid | EC 1.13.11.-
3. rxn23428 | 2-hydroxy-6-oxo-nona-2,4-dienoate hydrolase | H2O + (2Z,4Z)-2-hydroxy-6-oxonona-2,4-dienoic acid => H+ + Butyrate + 2-keto-4-pentenoate | EC 3.7.1.-
4. rxn45696 | unnamed reaction | H2O + (2Z,4Z)-2-hydroxy-6-oxonona-2,4-dienoic acid => H+ + Butyrate + (2Z)-2-hydroxypenta-2,4-dienoate

These steps belong to the MetaCyc pathway 2-propylphenol degradation.
Classes: Aromatic Compound Degradation; Degradation/Utilization/Assimilation